Causal activity model. Organism: Mus musculus.

1. activity of Ttyh1 [mutant phenotype: PMID 31079925]
   occurs in: neural stem cell [PMID 31079925]
   is causally upstream of or within stem cell differentiation [mutant phenotype: PMID 31079925]
2. activity of Ttyh1 [mutant phenotype: PMID 31079925]
   occurs in: neural stem cell [PMID 31079925]
   is causally upstream of or within stem cell proliferation [mutant phenotype: PMID 31079925]
3. activity of Ttyh1 [mutant phenotype: PMID 31079925]
   occurs in: neural stem cell [PMID 31079925]
   is causally upstream of or within cell morphogenesis [mutant phenotype: PMID 31079925]
4. activity of Ttyh1 [mutant phenotype: PMID 31079925]
   occurs in: neural stem cell [PMID 31079925]
   is causally upstream of or within gene expression [mutant phenotype: PMID 31079925]
5. activity of Ttyh1 [direct assay: PMID 31079925]
   occurs in: membrane [PMID 31079925]
6. activity of Ttyh1 [direct assay: PMID 31079925]
   occurs in: brain [PMID 31079925]
7. activity of Ttyh1 [mutant phenotype: PMID 31079925]
   is causally upstream of or within Notch signaling pathway [mutant phenotype: PMID 31079925]
8. activity of Ttyh1 [mutant phenotype: PMID 31079925]
   is causally upstream of or within neurogenesis [mutant phenotype: PMID 31079925]

Gene products: Ttyh1

Model: Ttyh1 mouse PMID:31079925